Relations of Homo sapiens ZNF653 in Comparative Toxicogenomics Database, through Pathway Commons
This database curates links between chemicals and genes. Its gene-to-gene pairs are inferred by rule, often only because both genes are linked to the same chemical, so the cited papers may not show a direct effect.

ZNF653 has its expression controlled by NOG [PMID 27188386].
ZNF653 has its state changed by CXCL8 [PMID 25435355, 28238931]; HSPA1A [PMID 25435355, 31730894].
ZNF653 is affected by N(alpha)-methyl-L-tryptophan [PMID 31054353]; aflatoxin B1 [PMID 30157460]; aristolochic acid A [PMID 33212167]; benzo[a]pyrene [PMID 25435355, 27901495]; butanal [PMID 26079696]; carbamazepine [PMID 25979313]; cisplatin [PMID 27392435]; clothianidin [PMID 31626844]; dorsomorphin [PMID 27188386]; phenylmercury acetate [PMID 26272509, 27188386]; pomalidomide [PMID 30067223]; temozolomide [PMID 31758290]; valproic acid [PMID 29154799].